Relations of Homo sapiens AMY2B in Recon X, through Pathway Commons
These relations were computed from reaction records, so a cited paper may support only one of the underlying steps.

AMY2B catalyses a step that follows the step catalysed by AMY1A [PMID 385176, 890964, 8528071]; AMY1B [PMID 385176, 890964, 8528071]; AMY1C [PMID 385176, 890964, 8528071]; AMY2A [PMID 385176, 890964, 8528071]; FASN [PMID 385176, 890964, 3109378, 8528071]; LCT [PMID 385176, 890964, 5774109, 8528071]; LYZL1 [PMID 385176, 890964, 8528071]; MGAM [PMID 385176, 890964, 1560017, 3143729, 8528071]; SI [PMID 385176, 890964, 1560017, 3143729, 8528071]; SLC2A1 [PMID 385176, 890964, 1701966, 2182619, 2656669, 3103217 and 26 more]; SLC2A10 [PMID 385176, 890964, 1701966, 2182619, 2656669, 3103217 and 26 more]; SLC2A11 [PMID 385176, 890964, 1701966, 2182619, 2656669, 3103217 and 26 more]; SLC2A12 [PMID 385176, 890964, 1701966, 2182619, 2656669, 3103217 and 26 more]; SLC2A14 [PMID 385176, 890964, 1701966, 2182619, 2656669, 3103217 and 26 more]; SLC2A2 [PMID 385176, 890964, 1701966, 2182619, 2656669, 3103217 and 26 more]; SLC2A3 [PMID 385176, 890964, 1701966, 2182619, 2656669, 3103217 and 26 more]; SLC2A4 [PMID 385176, 890964, 1701966, 2182619, 2656669, 3103217 and 26 more]; SLC2A6 [PMID 385176, 890964, 1701966, 2182619, 2656669, 3103217 and 26 more]; SLC2A7 [PMID 385176, 890964, 1701966, 2182619, 2656669, 3103217 and 26 more]; SLC2A8 [PMID 385176, 890964, 1701966, 2182619, 2656669, 3103217 and 26 more]; SLC2A9 [PMID 385176, 890964, 1701966, 2182619, 2656669, 3103217 and 26 more]; SLC3A1 [PMID 385176, 890964, 8528071]; SLC3A2 [PMID 385176, 890964, 8528071]; SLC5A1 [PMID 385176, 890964, 2490366, 8063771, 8528071, 11024018 and 2 more]; SLC5A10 [PMID 385176, 890964, 1372904, 1415574, 7537337, 7789985 and 6 more].
AMY2B catalyses a step that follows the step catalysed by SLC5A12 [PMID 385176, 890964, 1372904, 1415574, 7537337, 7789985 and 6 more]; SLC5A2 [PMID 385176, 890964, 1372904, 1415574, 7537337, 7789985 and 6 more]; SLC5A3 [PMID 385176, 890964, 1372904, 1415574, 7537337, 7789985 and 6 more]; SLC5A9 [PMID 385176, 890964, 1372904, 1415574, 7537337, 7789985 and 6 more]; SLC7A9 [PMID 385176, 890964, 8528071]; TREH [PMID 385176, 890964, 8528071, 9427547, 12065209].
AMY2B catalyses a step that precedes the step catalysed by AMY1A [PMID 385176, 890964, 8528071]; AMY1B [PMID 385176, 890964, 8528071]; AMY1C [PMID 385176, 890964, 8528071]; AMY2A [PMID 385176, 890964, 8528071]; FASN [PMID 385176, 890964, 3109378, 8528071]; LYZL1 [PMID 385176, 890964, 8528071]; MGAM [PMID 385176, 890964, 2452973, 3143729, 3897250, 8368500 and 4 more]; SI [PMID 807575, 1256470, 2452973, 3897250, 5849827, 8368500 and 11 more]; SLC2A1 [PMID 385176, 890964, 1701966, 2182619, 2656669, 3103217 and 26 more]; SLC2A10 [PMID 385176, 890964, 1701966, 2182619, 2656669, 3103217 and 26 more]; SLC2A11 [PMID 385176, 890964, 1701966, 2182619, 2656669, 3103217 and 26 more]; SLC2A12 [PMID 385176, 890964, 1701966, 2182619, 2656669, 3103217 and 26 more]; SLC2A14 [PMID 385176, 890964, 1701966, 2182619, 2656669, 3103217 and 26 more]; SLC2A2 [PMID 385176, 890964, 1701966, 2182619, 2656669, 3103217 and 26 more]; SLC2A3 [PMID 385176, 890964, 1701966, 2182619, 2656669, 3103217 and 26 more]; SLC2A4 [PMID 385176, 890964, 1701966, 2182619, 2656669, 3103217 and 26 more]; SLC2A6 [PMID 385176, 890964, 1701966, 2182619, 2656669, 3103217 and 26 more]; SLC2A7 [PMID 385176, 890964, 1701966, 2182619, 2656669, 3103217 and 26 more]; SLC2A8 [PMID 385176, 890964, 1701966, 2182619, 2656669, 3103217 and 26 more]; SLC2A9 [PMID 385176, 890964, 1701966, 2182619, 2656669, 3103217 and 26 more]; SLC5A1 [PMID 385176, 890964, 2490366, 8063771, 8528071, 11024018 and 4 more]; SLC5A10 [PMID 385176, 890964, 1372904, 1415574, 7537337, 7789985 and 6 more]; SLC5A12 [PMID 385176, 890964, 1372904, 1415574, 7537337, 7789985 and 6 more]; SLC5A2 [PMID 385176, 890964, 1372904, 1415574, 7537337, 7789985 and 6 more]; SLC5A3 [PMID 385176, 890964, 1372904, 1415574, 7537337, 7789985 and 6 more].
AMY2B catalyses a step that precedes the step catalysed by SLC5A9 [PMID 385176, 890964, 1372904, 1415574, 7537337, 7789985 and 6 more].
AMY2B controls consumption of D-glucopyranose [PMID 385176, 890964, 8528071]; Maltohexaose [PMID 385176, 890964, 8528071]; Maltononaose [PMID 890964, 8528071]; Maltotetraose [PMID 385176, 890964, 8528071]; alpha-maltotriose [PMID 385176, 890964, 8528071]; maltoheptaose [PMID 385176, 890964, 8528071]; maltopentaose [PMID 385176, 890964, 8528071].
AMY2B controls production of D-glucopyranose [PMID 385176, 890964, 8528071]; Maltohexaose [PMID 385176, 890964, 8528071]; Maltononaose [PMID 890964, 8528071]; Maltotetraose [PMID 385176, 890964, 8528071]; alpha-maltotriose [PMID 385176, 890964, 2452973, 8368500, 8528071, 10769135 and 1 more]; maltoheptaose [PMID 385176, 890964, 8528071]; maltopentaose [PMID 385176, 890964, 8528071].